# hsa-miR-96-3p

Organism: Homo sapiens
Source: miRTarBase
Content: experimentally tested microRNA to target interactions; genes are those of the organism named

Repressed targets with strong evidence (5):
- CCND1 (cyclin D1): Luciferase reporter assay, qRT-PCR (site AGGAAU); PMID 31822509
- GRB2 (growth factor receptor bound protein 2): Luciferase reporter assay; PMID 26782545
- PDHA1 (pyruvate dehydrogenase E1 subunit alpha 1): Immunoprecipitaion, Luciferase reporter assay, qRT-PCR, Western blot; PMID 26309161
- RGS5 (regulator of G protein signaling 5): Luciferase reporter assay; PMID 25810883
- SDHB (succinate dehydrogenase complex iron sulfur subunit B): Luciferase reporter assay, qRT-PCR, Western blotting; PMID 31749660

Weak evidence from HITS-CLIP, PMID 19536157 (5):
TMCO1, ZG16, SMC2, TNFRSF1B, FMNL2

Weak evidence from HITS-CLIP, PMID 23313552 (3):
NUDT16, OLA1, CEP135

Weak evidence from HITS-CLIP, PMID 23824327 (8):
- ANGEL2 (angel homolog 2)
- BMP10 (bone morphogenetic protein 10)
- TESPA1 (thymocyte expressed, positive selection associated 1)
- BMS1 (BMS1 ribosome biogenesis factor)
- NIFK (nucleolar protein interacting with the FHA domain of MKI67)
- EIF4E (eukaryotic translation initiation factor 4E)
- GATAD1 (GATA zinc finger domain containing 1)
- ARL4C (ARF like GTPase 4C)

Weak evidence from HITS-CLIP, PMID 27418678 (1):
- NRG2 (neuregulin 2)

Weak evidence from PAR-CLIP, PMID 20371350 (4):
CDT1, CLIP4, BACH1, ZNF678

Weak evidence from PAR-CLIP, PMID 21572407 (9):
- APOL6 (apolipoprotein L6)
- KIF11 (kinesin family member 11)
- LINC00598 (long independently transcribed non-coding RNA 598)
- MAFK (MAF bZIP transcription factor K)
- NUCKS1 (nuclear casein kinase and cyclin dependent kinase substrate 1)
- NUTF2 (nuclear transport factor 2)
- RCC2 (regulator of chromosome condensation 2)
- TAF13 (TATA-box binding protein associated factor 13)
- TBPL1 (TATA-box binding protein like 1)

Weak evidence from PAR-CLIP, PMID 22012620 (4):
RAD23B, SLC25A42, SULT1B1, VCAM1

Weak evidence from PAR-CLIP, PMID 22100165 (3):
ACSL3, ALPK3, SLC25A13

Weak evidence from PAR-CLIP, PMID 23446348 (2):
- ZNF703 (zinc finger protein 703)
- PPP2CA (protein phosphatase 2 catalytic subunit alpha)

Weak evidence from PAR-CLIP, PMID 23592263 (9):
AP1G1, UBE2V1, PEDS1, PEDS1-UBE2V1, RBM27, SPTY2D1, SYNCRIP, B2M, IGF2R

Weak evidence from PAR-CLIP, PMID 24398324 (1):
SSC5D

Weak evidence from PAR-CLIP, PMID 26701625 (2):
- WASF2 (WASP family member 2)
- PGBD4 (piggyBac transposable element derived 4)

Weak evidence from PAR-CLIP, PMID 27292025 (2):
- HNRNPUL1 (heterogeneous nuclear ribonucleoprotein U like 1)
- PAK2 (p21 (RAC1) activated kinase 2)
